Lipoprotein biosynthesis (signal peptide cleavage) in Klebsiella aerogenes (strain ATCC 13048 / DSM 30053 / CCUG 1429 / JCM 1235 / KCTC 2190 / NBRC 13534 / NCIMB 10102 / NCTC 10006 / CDC 819-56) (Enterobacter aerogenes)

Class: Protein modification

Member: Lipoprotein signal peptidase, gene lspA (EAE_10850), UniProt P13514, EC 3.4.23.36
  Release of signal peptides from bacterial membrane prolipoproteins. Hydrolyzes -Xaa-Yaa-Zaa-|-(S,diacylglyceryl)Cys-, in which Xaa is hydrophobic (preferably Leu), and Yaa (Ala or Ser) and Zaa (Gly or Ala) have small, neutral side chains.
  Location: Cell inner membrane; Multi-pass membrane protein
  Function: This protein specifically catalyzes the removal of signal peptides from prolipoproteins.
  Evidence for the pathway: by sequence model
